Curated chemical-gene interactions, Comparative Toxicogenomics Database
Organism: organism not stated

The compound binds to protein:
- AHR (PMID 18281255)

Interactions in context:
- the compound binds to and results in increased activity of AHR protein (PMID 15579409, 15833929, 19539049)

Effects on cell and tissue processes:
- the compound results in increased response to oxidative stress (PMID 32677429)

Compound: 3,4,5,3',4'-pentachlorobiphenyl (MeSH C023035)
